References for The Monovalent Cation:Proton Antiporter-1 (CPA1) Family (TC 2.A.36)

Ahmed, M.Z., T. Shimazaki, S. Gulzar, A. Kikuchi, B. Gul, M.A. Khan, H.W. Koyro, B. Huchzermeyer, and K.N. Watanabe. (2013). The influence of genes regulating transmembrane transport of Na on the salt resistance of Aeluropus lagopoides. Funct Plant Biol 40: 860-871.
An, R., Q.J. Chen, M.F. Chai, P.L. Lu, Z. Su, Z.X. Qin, J. Chen, and X.C. Wang. (2007). AtNHX8, a member of the monovalent cation: proton antiporter-1 family in Arabidopsis thaliana, encodes a putative Li/H antiporter. Plant J. 49: 718-728.
Anderegg, M.A., G. Gyimesi, T.M. Ho, M.A. Hediger, and D.G. Fuster. (2022). The Less Well-Known Little Brothers: The SLC9B/NHA Sodium Proton Exchanger Subfamily-Structure, Function, Regulation and Potential Drug-Target Approaches. Front Physiol 13: 898508.
Apse, M.P., G.S. Aharon, W.A. Snedden, and E. Blumwald. (1999). Salt tolerance conferred by overexpression of a vacuolar Na+/H+ antiport in Arabidopsis. Science 285: 1256-1258.
Arcos-Hernández, C. and T. Nishigaki. (2023). Ion currents through the voltage sensor domain of distinct families of proteins. J Biol Phys 49: 393-413.
Ayadi, M., R. Ben Ayed, R. Mzid, S. Aifa, and M. Hanana. (2019). Computational Approach for Structural Feature Determination of Grapevine NHX Antiporters. Biomed Res Int 2019: 1031839.
Bañuelos, M.A., H. Sychrová, C. Bleykasten-Grosshans, J.-L. Souciet, and S. Potier. (1998). The Nha1 antiporter of Saccharomyces cerevisiaemediates sodium and potassium efflux. Microbiology 144: 2749-2758.
Beg, A.A., G.G. Ernstrom, P. Nix, M.W. Davis, and E.M. Jorgensen. (2008). Protons act as a transmitter for muscle contraction in C. elegans. Cell. 132: 149-160.
Blanco, G., J. Xue, L. Thomas, J.A. Dominguez Rieg, D. Sun, A. Assmus, R.A. Fenton, and T. Rieg. (2025). Lack of renal NHE1 exacerbates lithium-induced nephrogenic diabetes insipidus. Acta Physiol (Oxf) 241: e70029.
Britto DT. and Kronzucker HJ. (2015). Sodium efflux in plant roots: what do we really know? J Plant Physiol. 186-187:1-12.
Buckley, B.J., A. Kumar, A. Aboelela, R.S. Bujaroski, X. Li, H. Majed, L. Fliegel, M. Ranson, and M.J. Kelso. (2021). Screening of 5- and 6-Substituted Amiloride Libraries Identifies Dual-uPA/NHE1 Active and Single Target-Selective Inhibitors. Int J Mol Sci 22:.
Carmosino, M., F. Rizzo, G. Procino, D. Basco, G. Valenti, B. Forbush, N. Schaeren-Wiemers, M.J. Caplan, and M. Svelto. (2010). MAL/VIP17, a New Player in the Regulation of NKCC2 in the Kidney. Mol. Biol. Cell 21: 3985-3997.
Cavusoglu, E., U. Sari, and I. Tiryaki. (2023). Genome-wide identification and expression analysis of / () genes in tomato under salt stress. Plant Direct 7: e543.
Chang, G., J. Wang, H. Zhang, Y. Zhang, C. Wang, H. Xu, H. Zhang, Y. Lin, L. Ma, Q. Li, and T. Pang. (2014). CD44 targets Na+/H+ exchanger 1 to mediate MDA-MB-231 cells' metastasis via the regulation of ERK1/2. Br J Cancer 110: 916-927.
Chen, K.C., M.L. Chang, C.S. Lin, C.P. Rajneesh, C.H. Liao, W.C. You, H.C. Maa, and Y.N. Wu. (2023). Insight into SLC9A3 deficiency-mediated micturition dysfunction caused by electrolyte imbalance. Biomed Pharmacother 158: 114155.
Chowdhury, S. and K. Pal. (2023). Architecture and rearrangements of a sperm-specific Na/H exchanger. Res Sq.
Cottle, W.T., C.H. Wallert, K.K. Anderson, M.F. Tran, C.L. Bakker, M.A. Wallert, and J.J. Provost. (2020). Calcineurin homologous protein isoform 2 supports tumor survival via the sodium hydrogen exchanger isoform 1 in non-small cell lung cancer. Tumour Biol 42: 1010428320937863.
Counillon, L. and J. Pouysségur. (2000). The expanding family of eucayotic Na+/H+ exchangers. J. Biol. Chem. 275: 1-4.
Dai, Y., H. Wen, X. Lai, J. Huang, and J. Li. (2025). Novel role of GRK2 in isoprenaline-induced activation of Na/H exchanger 3 independent of β2-adrenergic receptor signaling. Mol Biol Rep 52: 218.
Deisl, C., A. Simonin, M. Anderegg, G. Albano, G. Kovacs, D. Ackermann, H. Moch, W. Dolci, B. Thorens, M. A Hediger, and D.G. Fuster. (2013). Sodium/hydrogen exchanger NHA2 is critical for insulin secretion in β-cells. Proc. Natl. Acad. Sci. USA 110: 10004-10009.
Dionisi, M., B. Riva, M. Delconti, C. Meregalli, A. Chiorazzi, A. Canta, P. Alberti, V. Carozzi, E. Pozzi, D. Lim, A.A. Genazzani, C. Distasi, and G. Cavaletti. (2023). Inhibition of NHE1 transport activity and gene transcription in DRG neurons in oxaliplatin-induced painful peripheral neurotoxicity. Sci Rep 13: 3991.
Dominguez Rieg, J.A., S. de la Mora Chavez, and T. Rieg. (2016). Novel developments in differentiating the role of renal and intestinal sodium hydrogen exchanger 3. Am. J. Physiol. Regul Integr Comp Physiol 311: R1186-R1191.
Dutta, D. and L. Fliegel. (2018). Structure and function of yeast and fungal Na+ /H+ antiporters. IUBMB Life 70: 23-31.
Dutta, D. and L. Fliegel. (2019). Molecular modeling and inhibitor docking analysis of the Na/H exchanger isoform one. Biochem. Cell Biol. 97: 333-343.
Dutta, D., A. Ullah, S. Bibi, and L. Fliegel. (2019). Functional Analysis of Conserved Transmembrane Charged Residues and a Yeast Specific Extracellular Loop of the Plasma Membrane Na/H Antiporter of Schizosaccharomyces pombe. Sci Rep 9: 6191.
Dutta, D., K. Shin, J.K. Rainey, and L. Fliegel. (2017). Transmembrane Segment XI of the Na+/H+ Antiporter of S. pombe is a Critical Part of the Ion Translocation Pore. Sci Rep 7: 12793.
Dwivedi, M. and S. Mahendiran. (2022). Ubiquitous existence of Cation-Proton antiporter and its Structure-function Interplay: A clinical prospect. Curr. Protein. Pept. Sci. [Epub: Ahead of Print]
Ferguson, G.P., S. Tötemeyer, M.J. MacLean, and I.R. Booth. (1998). Methylglyoxal production in bacteria: suicide or survival? Arch. Microbiol. 170: 209-219.
Fliegel, L. (2005). Identification of conserved polar residues important for salt tolerance by the Na+/H+ exchanger of Schizosaccharomyces pombe. Mol. Cell Biochem 268: 83-92.
Fliegel, L. (2021). Role of Genetic Mutations of the Na/H Exchanger Isoform 1, in Human Disease and Protein Targeting and Activity. Mol. Cell Biochem 476: 1221-1232.
Fuster, D., O.W. Moe, and D.W. Hilgemann. (2008). Steady-state function of the ubiquitous mammalian Na/H exchanger (NHE1) in relation to dimer coupling models with 2Na/2H stoichiometry. J Gen Physiol 132: 465-480.
Gaxiola, R.A., R. Rao, A. Sherman, P. Grisafi, S.L. Alper, and G.R. Fink. (1999). The Arabidopsis thalianaproton transporters, AtNhx1 and Avp1, can function in cation detoxification in yeast. Proc. Natl. Acad. Sci. USA 96: 1480-1485.
Goswami, P., C. Paulino, D. Hizlan, J. Vonck, O. Yildiz, and W. Kühlbrandt. (2011). Structure of the archaeal Na+/H+ antiporter NhaP1 and functional role of transmembrane helix 1. EMBO. J. 30: 439-449.
Gouda, T., M. Kuroda, T. Hiramatsu, K. Nozaki, T. Kuroda, T. Mizushima, and T. Tsuchiya. (2001). nhaG Na+/H+ antiporter gene of Bacillus subtilis ATCC9372, which is missing in the complete genome sequence of strain 168, and properties of the antiporter. J Biochem 130: 711-717.
Guissart, C., X. Li, B. Leheup, N. Drouot, B. Montaut-Verient, E. Raffo, P. Jonveaux, A.F. Roux, M. Claustres, L. Fliegel, and M. Koenig. (2015). Mutation of SLC9A1, encoding the major Na⁺/H⁺ exchanger, causes ataxia-deafness Lichtenstein-Knorr syndrome. Hum Mol Genet 24: 463-470.
Hussain, S.I., N. Muhammad, S.U.D. Shah, F. Fardous, S.A. Khan, N. Khan, A.U. Rehman, M. Siddique, S.A. Wasan, R. Niaz, H. Ullah, N. Khan, N. Muhammad, M.U. Mirza, N. Wasif, and S. Khan. (2023). Structural and functional implications of SLC13A3 and SLC9A6 mutations: an in silico approach to understanding intellectual disability. BMC Neurol 23: 353.
Ilie, A., A.Y. Gao, J. Reid, A. Boucher, C. McEwan, H. Barrière, G.L. Lukacs, R.A. McKinney, and J. Orlowski. (2016). A Christianson syndrome-linked deletion mutation (∆(287)ES(288)) in SLC9A6 disrupts recycling endosomal function and elicits neurodegeneration and cell death. Mol Neurodegener 11: 63.
Ilie, A., E. Weinstein, A. Boucher, R.A. McKinney, and J. Orlowski. (2014). Impaired posttranslational processing and trafficking of an endosomal Na+/H+ exchanger NHE6 mutant (Δ(370)WST(372)) associated with X-linked intellectual disability and autism. Neurochem Int 73: 192-203.
Inaba, M., A. Sakamoto, and N. Murata. (2001). Functional expression in Escherichia coliof low-affinity and high-affinity Na(+)(Li(+))/H(+) antiporters of Synechocystis. J. Bacteriol.183: 1376-1384.
Iwaki, T., Y. Higashida, H. Tsuji, Y. Tamai, and Y. Watanabe. (1998). Characterization of a second gene (ZSOD22) of Na+/H+ antiporter from salt-tolerant yeast Zygosaccharomyces rouxiiand functional expression of ZSOD2 and ZSOD22 in Saccharomyces cerevisiae. Yeast 14: 1167-1174.
Janecke AR., Heinz-Erian P., Yin J., Petersen BS., Franke A., Lechner S., Fuchs I., Melancon S., Uhlig HH., Travis S., Marinier E., Perisic V., Ristic N., Gerner P., Booth IW., Wedenoja S., Baumgartner N., Vodopiutz J., Frechette-Duval MC., De Lafollie J., Persad R., Warner N., Tse CM., Sud K., Zachos NC., Sarker R., Zhu X., Muise AM., Zimmer KP., Witt H., Zoller H., Donowitz M. and Muller T. (2015). Reduced sodium/proton exchanger NHE3 activity causes congenital sodium diarrhea. Hum Mol Genet. 24(23):6614-23.
Jha, A., M. Joshi, N.S. Yadav, P.K. Agarwal, and B. Jha. (2011). Cloning and characterization of the Salicornia brachiata Na+/H+ antiporter gene SbNHX1 and its expression by abiotic stress. Mol Biol Rep 38: 1965-1973.
Jiang, K., F. Su, R. Deng, Y. Xu, A. Qin, X. Yuan, D. Xing, Y. Chen, D. Wang, L. Shen, J. Hwa, L. Hou, and Y. Xiang. (2025). Cardiomyocyte-specific NHE1 overexpression confers protection against myocardial infarction during hyperglycemia. Cardiovasc Diabetol 24: 184.
Jinadasa T., Josephson CB., Boucher A. and Orlowski J. (2015). Determinants of Cation Permeation and Drug Sensitivity in Predicted Transmembrane Helix 9 and Adjoining Exofacial Re-entrant Loop 5 of Na+/H+ Exchanger NHE1. J Biol Chem. 290(29):18173-86.
Karim, R., B. Bouchra, G. Fatima, F.M. Abdelkarim, and S. Laila. (2020). Plant NHX Antiporters: from function to biotechnological application, with case study. Curr. Protein. Pept. Sci. [Epub: Ahead of Print]
Kedrov, A., S. Wegmann, S.H. Smits, P. Goswami, H. Baumann, and D.J. Muller. (2007). Detecting molecular interactions that stabilize, activate and guide ligand-binding of the sodium/proton antiporter MjNhaP1 from Methanococcus jannaschii. J Struct Biol 159: 290-301.
Khadilkar, A., P. Iannuzzi, and J. Orlowski. (2001). Identification of sites in the second exomembrane loop and ninth transmembrane helix of the mammalian Na+/H+ exchanger important for drug recognition and cation translocation. J. Biol. Chem. 276: 43792-43800.
Kim, J.A., J.Y. Choi, S.H. Lee, and C.Y. Choi. (2025). Effects of Hyposalinity on Osmoregulation, Oxidative Stress, and Microbial Disruption in Chromis notata (Temminck & Schlegel, 1843). J Exp Zool A Ecol Integr Physiol 343: 921-932.
Kinclova-Zimmermannova O., Falson P., Cmunt D. and Sychrova H. (2015). A hydrophobic filter confers the cation selectivity of Zygosaccharomyces rouxii plasma-membrane Na+/H+ antiporter. J Mol Biol. 427(8):1681-94.
Kinclova-Zimmermannova, O., and H. Sychrová. (2007). Plasma-membrane Cnh1 Na+/H+ antiporter regulates potassium homeostasis in Candida albicans. Microbiology. 153: 2603-2612.
Kong, M., M. Luo, J. Li, Z. Feng, Y. Zhang, W. Song, R. Zhang, R. Wang, Y. Wang, J. Zhao, Y. Tao, and Y. Zhao. (2021). Genome-wide identification, characterization, and expression analysis of the monovalent cation-proton antiporter superfamily in maize, and functional analysis of its role in salt tolerance. Genomics 113: 1940-1951.
Krauke, Y. and H. Sychrova. (2008). Functional comparison of plasma-membrane Na+/H+ antiporters from two pathogenic Candida species. BMC Microbiol 8: 80.
Kuroda, T., N. Fujita, J. Utsugi, M. Kuroda, T. Mizushima, and T. Tsuchiya. (2004). A major Li+ extrusion system NhaB of Pseudomonas aeruginosa : comparison with the major Na+ extrusion system NhaP. Microbiol Immunol 48: 243-250.
Lee, B.L., B.D. Sykes, and L. Fliegel. (2011). Structural analysis of the Na+/H+ exchanger isoform 1 (NHE1) using the divide and conquer approach. Biochem. Cell Biol. 89: 189-199.
Lee, B.L., Y. Liu, X. Li, B.D. Sykes, and L. Fliegel. (2012). Structural and functional analysis of extracellular loop 4 of the Nhe1 isoform of the Na+/H+ exchanger. Biochim. Biophys. Acta. 1818: 2783-2790.
Lee, H.W., A.N. Harris, K.A. Hyndman, and I.D. Weiner. (2025). Lack of a role of NHE4 in renal ammonia metabolism. Am. J. Physiol. Renal Physiol 328: F752-F765.
Li, H., C. Ren, X. Jiang, C. Cheng, Y. Ruan, X. Zhang, W. Huang, T. Chen, and C. Hu. (2019). Na+/H+ exchanger (NHE) in Pacific white shrimp (Litopenaeus vannamei): Molecular cloning, transcriptional response to acidity stress, and physiological roles in pH homeostasis. PLoS One 14: e0212887.
Li, S., B. Yan, B. Wu, J. Su, J. Lu, T.W. Lam, K.R. Boheler, E.N. Poon, and R. Luo. (2023). Integrated modeling framework reveals co-regulation of transcription factors, miRNAs and lncRNAs on cardiac developmental dynamics. Stem Cell Res Ther 14: 247.
Liang, L., L. Guo, Y. Zhai, Z. Hou, W. Wu, X. Zhang, Y. Wu, X. Liu, S. Guo, G. Gao, and W. Liu. (2023). Genome-wide characterization of gene family in potato () and expression analyses under salt and hormone stress. Front Plant Sci 14: 1201730.
Lin, H., W. Du, Y. Yang, K.S. Schumaker, and Y. Guo. (2014). A calcium-independent activation of the Arabidopsis SOS2-like protein kinase24 by its interacting SOS3-like calcium binding protein1. Plant Physiol. 164: 2197-2206.
Liu Y., Basu A., Li X. and Fliegel L. (2015). Topological analysis of the Na/H exchanger. Biochim Biophys Acta. 1848(10 Pt A):2385-2393.
Liu, Q.L., K.D. Xu, M. Zhong, Y.Z. Pan, B.B. Jiang, G.L. Liu, and Y. Jia. (2013). Cloning and characterization of a novel vacuolar Na+/H+ antiporter gene (Dgnhx1) from chrysanthemum. PLoS One 8: e83702.
Liu, T., J.C. Huang, W.L. Zuo, C.L. Lu, M. Chen, X.S. Zhang, Y.C. Li, H. Cai, W.L. Zhou, Z.Y. Hu, F. Gao, and Y.X. Liu. (2010). A novel testis-specific Na+/H+ exchanger is involved in sperm motility and fertility. Front Biosci (Elite Ed) 2: 566-581.
Liu, Y., H. Wen, X. Qi, X. Zhang, K. Zhang, H. Fan, Y. Tian, Y. Hu, and Y. Li. (2019). Genome-wide identification of the Na/H exchanger gene family in Lateolabrax maculatus and its involvement in salinity regulation. Comp Biochem Physiol Part D Genomics Proteomics 29: 286-298.
Ma, W., Z. Ren, Y. Zhou, J. Zhao, F. Zhang, J. Feng, W. Liu, and X. Ma. (2020). Genome-Wide Identification of the NHX Genes Reveals that the Endosomal-Type is Critical for the Salt Tolerance of Cotton. Int J Mol Sci 21:.
Malas, K.M., D.S. Lambert, J.S. Heisner, A.K.S. Camara, and D.F. Stowe. (2022). Time and charge/pH-dependent activation of K channel-mediated K influx and K/H exchange in guinea pig heart isolated mitochondria; role in bioenergetic stability. Biochim. Biophys. Acta. Bioenerg 1863: 148908. [Epub: Ahead of Print]
Mariani, N.A.P., J.V. Silva, M. Fardilha, and E.J.R. Silva. (2023). Advances in non-hormonal male contraception targeting sperm motility. Hum Reprod Update. [Epub: Ahead of Print]
Masrati, G., A. Kessel, and N. Ben-Tal. (2023). Cation/proton antiporters: novel structure-driven pharmaceutical opportunities. Trends Pharmacol Sci 44: 258-262.
Matsuoka, R., R. Fudim, S. Jung, C. Zhang, A. Bazzone, Y. Chatzikyriakidou, C.V. Robinson, N. Nomura, S. Iwata, M. Landreh, L. Orellana, O. Beckstein, and D. Drew. (2022). Structure, mechanism and lipid-mediated remodeling of the mammalian Na/H exchanger NHA2. Nat Struct Mol Biol 29: 108-120.
Mishra, S., H. Alavilli, B.H. Lee, S.K. Panda, and L. Sahoo. (2014). Cloning and functional characterization of a vacuolar Na+/H+ antiporter gene from mungbean (VrNHX1) and its ectopic expression enhanced salt tolerance in Arabidopsis thaliana. PLoS One 9: e106678.
Monet, M., M. Poët, S. Tauzin, A. Fouqué, A. Cophignon, D. Lagadic-Gossmann, P. Vacher, P. Legembre, and L. Counillon. (2016). The cleaved FAS ligand activates the Na+/H+ exchanger NHE1 through Akt/ROCK1 to stimulate cell motility. Sci Rep 6: 28008.
Mourin, M., A. Bhattacharjee, A. Wai, G. Hausner, J. O''Neil, and P. Dibrov. (2021). Pharmacophore-based screening and modification of amiloride analogs for targeting the NhaP-type cation-proton antiporter in. Can. J. Microbiol. 67: 835-849.
Mourin, M., A. Wai, J. O''Neil, G. Hausner, and P. Dibrov. (2019). Physiological, Structural, and Functional Analysis of the Paralogous Cation-Proton Antiporters of NhaP Type from. Int J Mol Sci 20:.
Mourin, M., A. Wai, J.D. ONeil, C. Schubiger, C.C. Häse, G. Hausner, and P. Dibrov. (2018). A Pathway Leading to Cation Binding Pocket Determines the Selectivity of NhaP2 Antiporter in Vibrio cholerae. Biochem. Cell Biol. [Epub: Ahead of Print]
Mukherjee, S., L. Kallay, C.L. Brett, and R. Rao. (2006). Mutational analysis of the intramembranous H10 loop of yeast Nhx1 reveals a critical role in ion homoeostasis and vesicle trafficking. Biochem. J. 398: 97-105.
Muzzachi, S., L. Guerra, N.A. Martino, M. Favia, G. Punzi, F. Silvestre, A.C. Guaricci, M.T. Roscino, C.L. Pierri, M.E. Dell''Aquila, V. Casavola, G.M. Lacalandra, and E. Ciani. (2018). Effect of cariporide on ram sperm pH regulation and motility: possible role of NHE1. Reproduction. [Epub: Ahead of Print]
Nakamura, N., S. Tanaka, Y. Teko, K. Mitsui, and H. Kanazawa. (2005). Four Na+/H+ exchanger isoforms are distributed to Golgi and post-Golgi compartments and are involved in organelle pH regulation. J. Biol. Chem. 280: 1561-1572.
Nass, R.K., W. Cunningham, and R. Rao. (1997). Intracellular sequestration of sodium by a novel Na+/H+ exchanger in yeast is enhanced by mutation in the plasma membrane H+-ATPase. J. Biol. Chem. 272: 26145-26152.
Numata, M. and J. Orlowski. (2001). Molecular cloning and characterization of a novel (Na+/K+)/H+ exchanger localized to the trans-Golgi network. J. Biol. Chem. 276: 17387-17394.
Núñez-Ramírez, R., M.J. Sánchez-Barrena, I. Villalta, J.F. Vega, J.M. Pardo, F.J. Quintero, J. Martinez-Salazar, and A. Albert. (2012). Structural insights on the plant salt-overly-sensitive 1 (SOS1) Na+/H+ antiporter. J. Mol. Biol. 424: 283-294.
Nygaard, E.B., J.O. Lagerstedt, G. Bjerre, B. Shi, M. Budamagunta, K.A. Poulsen, S. Meinild, R.R. Rigor, J.C. Voss, P.M. Cala, and S.F. Pedersen. (2011). Structural modeling and electron paramagnetic resonance spectroscopy of the human Na+/H+ exchanger isoform 1, NHE1. J. Biol. Chem. 286: 634-648.
Ohgaki, R., S.C. van IJzendoorn, M. Matsushita, D. Hoekstra, and H. Kanazawa. (2011). Organellar Na+/H+ exchangers: novel players in organelle pH regulation and their emerging functions. Biochemistry 50: 443-450.
Orlowski, J. and S. Grinstein. (1997). Na+/H+ exchangers of mammalian cells. J. Biol. Chem. 272: 22373-22376.
Orlowski, J., R.A. Kandasamy, and G.E. Shull. (1992). Molecular cloning of putative members of the Na+/H+ exchanger gene family. J. Biol. Chem. 267: 9331-9339.
Orriss, G.L., V. To, A. Moya-Torres, G. Seabrook, J. O'Neil, and J. Stetefeld. (2020). Solution structure of the cytoplasmic domain of NhaP2 a K/H antiporter from Vibrio cholera. Biochim. Biophys. Acta. Biomembr 1862: 183225.
Padan, E. and M. Landau. (2016). Sodium-Proton (Na+/H+) Antiporters: Properties and Roles in Health and Disease. Met Ions Life Sci 16: 391-458.
Pan, T., Y. Liu, X. Su, L. An, and Q.S. Qiu. (2017). Domain-switch analysis of PeNHX3 from Populus euphratica reveals the critical role of the transmembrane domain 11 in Na and Li transport. J Plant Physiol. 219: 1-11.
Parker MD., Myers EJ. and Schelling JR. (2015). Na+-H+ exchanger-1 (NHE1) regulation in kidney proximal tubule. Cell Mol Life Sci. 72(11):2061-74.
Patel, H. and D.L. Barber. (2005). A developmentally regulated Na-H exchanger in Dictyostelium discoideum is necessary for cell polarity during chemotaxis. J. Cell Biol. 169: 321-329.
Patiño-Ruiz, M., C. Ganea, and O. Călinescu. (2022). Prokaryotic Na/H Exchangers-Transport Mechanism and Essential Residues. Int J Mol Sci 23:.
Pfeiffer, J., D. Johnson, and K. Nehrke. (2008). Oscillatory transepithelial H+ flux regulates a rhythmic behavior in C. elegans. Curr. Biol. 18: 297-302.
Poet, M., N. Vigier, Y. Bouret, G. Jarretou, R. Gautier, S. Bendahhou, V. Balter, M. Montanes, F. Thibon, and L. Counillon. (2023). Biological fractionation of lithium isotopes by cellular Na/H exchangers unravels fundamental transport mechanisms. iScience 26: 106887.
Qiu, Q.S. (2016). Plant endosomal NHX antiporters: activity and function. Plant Signal Behav 0. [Epub: Ahead of Print]
Radchenko, M.V., R. Waditee, S. Oshimi, M. Fukuhara, T. Takabe, and T. Nakamura. (2006). Cloning, functional expression and primary characterization of Vibrio parahaemolyticus K+/H+ antiporter genes in Escherichia coli. Mol. Microbiol. 59: 651-663.
Rajendran VM., Nanda Kumar NS., Tse CM. and Binder HJ. (2015). Na-H Exchanger Isoform-2 (NHE2) Mediates Butyrate-dependent Na+ Absorption in Dextran Sulfate Sodium (DSS)-induced Colitis. J Biol Chem. 290(42):25487-96.
Reddy, T., J. Ding, X. Li, B.D. Sykes, J.K. Rainey, and L. Fliegel. (2008). Structural and Functional Characterization of Transmembrane Segment IX of the NHE1 Isoform of the Na+/H+ Exchanger. J. Biol. Chem. 283: 22018-22030.
Reilly, R.F., F. Hildebrandt, D. Biemesderfer, C. Sardet, J. Pouysségur, P.S. Aronson, C.W. Slayman, and P. Igarashi. (1991). cDNA cloning and immunolocalization of a Na+-H+ exchanger in LLC-PK1 renal epithelial cells. Am. J. Physiol. 261: F1088-F1094.
Resch, C.T., J.L. Winogrodzki, C.T. Patterson, E.J. Lind, M.J. Quinn, P. Dibrov, and C.C. Häse. (2010). The putative Na+/H+ antiporter of Vibrio cholerae, Vc-NhaP2, mediates the specific K+/H+ exchange in vivo. Biochemistry 49: 2520-2528.
Saier, M.H., Jr., B.H. Eng, S. Fard, J. Garg, D.A. Haggerty, W.J. Hutchinson, D.L. Jack, E.C. Lai, H.J. Liu, D.P. Nusinew, A.M. Omar, S.S. Pao, I.T. Paulsen, J.A. Quan, M. Sliwinski, T.-T. Tseng, S. Wachi, and G.B. Young. (1999). Phylogenetic characterization of novel transport protein families revealed by genome analyses. Biochim. Biophys. Acta 1422: 1-56.
Sangan, P., V.M. Rajendran, J.P. Geibel, and H.J. Binder. (2002). Cloning and expression of a chloride-dependent Na+-H+ exchanger. J. Biol. Chem. 277: 9668-9675.
Seidler, U., A.K. Singh, A. Cinar, M. Chen, J. Hillesheim, B. Hogema, and B. Riederer. (2009). The role of the NHERF family of PDZ scaffolding proteins in the regulation of salt and water transport. Ann. N.Y. Acad. Sci. 1165: 249-260.
Sharma, H., M. Taneja, and S.K. Upadhyay. (2020). Identification, characterization and expression profiling of cation-proton antiporter superfamily in Triticum aestivum L. and functional analysis of TaNHX4-B. Genomics 112: 356-370.
Sikora, J., J. Leddy, M. Gulinello, and S.U. Walkley. (2016). X-linked Christianson syndrome: heterozygous female Slc9a6 knockout mice develop mosaic neuropathological changes and related behavioral abnormalities. Dis Model Mech 9: 13-23.
Simonin A. and Fuster D. (2010). Nedd4-1 and beta-arrestin-1 are key regulators of Na+/H+ exchanger 1 ubiquitylation, endocytosis, and function. J Biol Chem. 285(49):38293-303.
Siyanov, V. and J.M. Baltz. (2013). NHE1 is the sodium-hydrogen exchanger active in acute intracellular pH regulation in preimplantation mouse embryos. Biol Reprod 88: 157.
Slepkov, E.R., S. Chow, M.J. Lemieux, and L. Fliegel. (2004). Proline residues in transmembrane segment IV are critical for activity, expression and targeting of the Na+/H+ exchanger isoform 1. Biochem. J. 379: 31-38.
Song, A., J. Lu, J. Jiang, S. Chen, Z. Guan, W. Fang, and F. Chen. (2012). Isolation and characterisation of Chrysanthemum crassum SOS1, encoding a putative plasma membrane Na+ /H+ antiporter. Plant Biol (Stuttg) 14: 706-713.
Suleiman, M., N. Abdulrahman, H. Yalcin, and F. Mraiche. (2018). The role of CD44, hyaluronan and NHE1 in cardiac remodeling. Life Sci 209: 197-201.
Sze, H. and S. Chanroj. (2018). Plant Endomembrane Dynamics: Studies of K/H Antiporters Provide Insights on the Effects of pH and Ion Homeostasis. Plant Physiol. 177: 875-895.
Tsai, Y.T., C.Y. Lee, C.C. Chuang, H.J. Lin, C.H. Wu, Y.Z. Yang, C.S. Tsai, and S.H. Loh. (2015). Effects of Indomethacin on Intracellular pH and Na⁺/H⁺ Exchanger in the Human Monocytes. Chin J. Physiol. 58: 228-236.
Tse, C.M., A.I. Ma, V.W. Yang, A.J. Watson, S. Levine, M.H. Montrose, J. Potter, C.Sardet, J. Pouysségur, and M. Donowitz. (1991). Molecular cloning and expression of a cDNA encoding the rabbit ileal villus cell basolateral membrane Na+/H+ exchanger. EMBO J. 10: 1957-1967.
Tzeng, J., B.L. Lee, B.D. Sykes, and L. Fliegel. (2010). Structural and functional analysis of transmembrane segment VI of the NHE1 isoform of the Na+/H+ exchanger. J. Biol. Chem. 285: 36656-36665.
Ullah A., Kemp G., Lee B., Alves C., Young H., Sykes BD. and Fliegel L. (2013). Structural and functional analysis of transmembrane segment IV of the salt tolerance protein Sod2. J Biol Chem. 288(34):24609-24.
Uzdavinys, P., M. Coinçon, E. Nji, M. Ndi, I. Winkelmann, C. von Ballmoos, and D. Drew. (2017). Dissecting the proton transport pathway in electrogenic Na/H antiporters. Proc. Natl. Acad. Sci. USA 114: E1101-E1110.
Velázquez, D., V. Průša, G. Masrati, E. Yariv, H. Sychrova, N. Ben-Tal, and O. Zimmermannova. (2022). Allosteric links between the hydrophilic N-terminus and transmembrane core of human Na /H antiporter NHA2. Protein. Sci. 31: e4460.
Venema, K., F.J. Quintero, J.M. Pardo, and J.P. Donaire. (2002). The Arabidopsis Na+/H+ exchanger AtNHX1 catalyzes low affinity Na+ and K+ transport in reconstituted liposomes. J. Biol. Chem. 277: 2413-2418.
Verkhovskaya, M.L., B. Barquera, and M. Wikström. (2001). Deletion of one of two Escherichia coli genes encoding putative Na+/H+ exchangers (ycgO) perturbs cytoplasmic alkali cation balance at low osmolarity. Microbiology 147: 3005-3013.
Verma, D., S.L. Singla-Pareek, D. Rajagopal, M.K. Reddy, and S.K. Sopory. (2007). Functional validation of a novel isoform of Na+/H+ antiporter from Pennisetum glaucum for enhancing salinity tolerance in rice. J Biosci 32: 621-628.
Waditee, R., T. Hibino, T. Nakamura, A. Incharoensakdi, and T. Takabe. (2002). Overexpression of a Na+/H+ antiporter confers salt tolerance on a freshwater cyanobacterium, making it capable of growth in sea water. Proc. Natl. Acad. Sci. USA 99: 4109-4114.
Waditee, R., T. Hibino, Y. Tanaka, T. Nakamura, A. Incharoensakdi, and T. Takabe. (2001). Halotolerant cyanobacterium Aphanothece halophytica contains an Na+/H+ antiporter, homologous to eukaryotic ones, with novel ion specificity affected by C-terminal tail. J. Biol. Chem. 276: 36931-36938.
Wakabayashi, S., T. Hisamitsu, and T.Y. Nakamura. (2013). Regulation of the cardiac Na+/H+ exchanger in health and disease. J Mol. Cell Cardiol 61: 68-76.
Wakabayashi, S., T. Pang, X. Su, and M. Shigekawa. (2000). A novel topology model of the human Na+/H+ exchanger isoform 1. J. Biol. Chem. 275: 7942-7949.
Wang, L. (2019). [Progress in endosomal Na⁺,K⁺/H⁺ antiporter in Arabidopsis thaliana]. Sheng Wu Gong Cheng Xue Bao 35: 1424-1432.
Wang, X., F. Xu, and S. Chen. (2013). Metagenomic cloning and characterization of Na⁺/H⁺ antiporter genes taken from sediments in Chaerhan Salt Lake in China. Biotechnol Lett 35: 619-624.
Wang, X., R. Yang, B. Wang, G. Liu, C. Yang, and Y. Cheng. (2011). Functional characterization of a plasma membrane Na+/H+ antiporter from alkali grass (Puccinellia tenuiflora). Mol Biol Rep 38: 4813-4822.
Wang, Y., C. Pan, Q. Chen, Q. Xie, Y. Gao, L. He, Y. Li, Y. Dong, X. Jiang, and Y. Zhao. (2023). Architecture and autoinhibitory mechanism of the plasma membrane Na/H antiporter SOS1 in Arabidopsis. Nat Commun 14: 4487.
Wang, Y., X. Tian, Z. Wang, D. Liu, X. Zhao, X. Sun, Z. Tu, Z. Li, Y. Zhao, S. Zheng, and J. Yao. (2024). A novel peptide encoded by circ-SLC9A6 promotes lipid dyshomeostasis through the regulation of H4K16ac-mediated CD36 transcription in NAFLD. Clin Transl Med 14: e1801.
Wedenoja, S., A. Khamaysi, L. Shimshilashvili, S. Anbtawe-Jomaa, O. Elomaa, J. Toppari, P. Höglund, K. Aittomäki, C. Holmberg, O. Hovatta, J.S. Tapanainen, E. Ohana, and J. Kere. (2017). A missense mutation in SLC26A3 is associated with human male subfertility and impaired activation of CFTR. Sci Rep 7: 14208.
Wei, Y., J. Liu, Y. Ma, and T.A. Krulwich. (2007). Three putative cation/proton antiporters from the soda lake alkaliphile Alkalimonas amylolytica N10 complement an alkali-sensitive Escherichia coli mutant. Microbiology. 153: 2168-2179.
Wells, K.M. and R. Rao. (2001). The yeast Na+/H+ exchanger Nhx1 is an N-linked glycoprotein. J. Biol. Chem. 276: 3401-3407.
Wen, J., S. Chen, M. Bao, C. Hu, L. Wu, Y. Yong, X. Liu, Y. Li, Z. Yu, X. Ma, J.B. Eun, J.H. Shim, M. Warda, A.M. Abd El-Aty, and X. Ju. (2023). Slc9a1 plays a vital role in chitosan oligosaccharide transport across the intestinal mucosa of mice. Carbohydr Polym 299: 120179.
Wiebe, S.A., A. Plain, W. Pan, D. O''Neill, B. Braam, and R.T. Alexander. (2019). NHE8 attenuates calcium influx into NRK cells and the proximal tubule epithelium. Am. J. Physiol. Renal Physiol. [Epub: Ahead of Print]
Winklemann, I., R. Matsuoka, P.F. Meier, D. Shutin, C. Zhang, L. Orellana, R. Sexton, M. Landreh, C.V. Robinson, O. Beckstein, and D. Drew. (2020). Structure and elevator mechanism of the mammalian sodium/proton exchanger NHE9. EMBO. J. 39: e105908.
Wöhlert, D., W. Kühlbrandt, and O. Yildiz. (2014). Structure and substrate ion binding in the sodium/proton antiporter PaNhaP. Elife 3: e03579.
Wong, K.Y., R. McKay, Y. Liu, K. Towle, Y. Elloumi, X. Li, S. Quan, D. Dutta, B.D. Sykes, and L. Fliegel. (2018). Diverse residues of intracellular loop 5 of the Na/H exchanger modulate proton sensing, expression, activity and targeting. Biochim. Biophys. Acta. [Epub: Ahead of Print]
Wu, L., M. Wu, H. Liu, Y. Gao, F. Chen, and Y. Xiang. (2021). Identification and characterisation of monovalent cation/proton antiporters (CPAs) in Phyllostachys edulis and the functional analysis of PheNHX2 in Arabidopsis thaliana. Plant Physiol. Biochem 164: 205-221.
Wu, Y., N. Ding, X. Zhao, M. Zhao, Z. Chang, J. Liu, and L. Zhang. (2007). Molecular characterization of PeSOS1: the putative Na+/H (+) antiporter of Populus euphratica. Plant Mol. Biol. 65: 1-11.
Wu, Y., S. Wang, W. Du, Y. Ding, W. Li, Y. Chen, Z. Zheng, and Y. Wang. (2023). Sugar transporter ZmSWEET1b is responsible for assimilate allocation and salt stress response in maize. Funct Integr Genomics 23: 137.
Wu, Y.N., K.C. Chen, C.C. Wu, Y.H. Lin, and H.S. Chiang. (2019). SLC9A3 Affects Vas Deferens Development and Associates with Taiwanese Congenital Bilateral Absence of the Vas Deferens. Biomed Res Int 2019: 3562719.
Xiang, M., M. Feng, S. Muend, and R. Rao. (2007). A human Na+/H+ antiporter sharing evolutionary origins with bacterial NhaA may be a candidate gene for essential hypertension. Proc. Natl. Acad. Sci. U.S.A. 104: 18677-186781.
Yan, J.J., M.Y. Chou, T. Kaneko, and P.P. Hwang. (2007). Gene expression of Na+/H+ exchanger in zebrafish H+-ATPase-rich cells during acclimation to low-Na+ and acidic environments. Am. J. Physiol. Cell Physiol. 293: C1814-1823.
Yang, L., Y. Jin, W. Huang, Q. Sun, F. Liu, and X. Huang. (2018). Full-length transcriptome sequences of ephemeral plant Arabidopsis pumila provides insight into gene expression dynamics during continuous salt stress. BMC Genomics 19: 717.
Yang, L.F., J.Q. Jiang, B.S. Zhao, B. Zhang, d.e.Q. Feng, W.D. Lu, L. Wang, and S.S. Yang. (2006). A Na+/H+ antiporter gene of the moderately halophilic bacterium Halobacillus dabanensis D-8T: cloning and molecular characterization. FEMS Microbiol. Lett. 255: 89-95.
Yin, Y.L., H.H. Wang, Z.C. Gui, S. Mi, S. Guo, Y. Wang, Q.Q. Wang, R.Z. Yue, L.B. Lin, J.X. Fan, X. Zhang, B.Y. Mao, T.H. Liu, G.R. Wan, H.Q. Zhan, M.L. Zhu, L.H. Jiang, and P. Li. (2022). Citronellal Attenuates Oxidative Stress-Induced Mitochondrial Damage through TRPM2/NHE1 Pathway and Effectively Inhibits Endothelial Dysfunction in Type 2 Diabetes Mellitus. Antioxidants (Basel) 11:.
Yokoi, S., F.J. Quintero, B. Cubero, M.T. Ruiz, R.A. Bressan, P.M. Hasegawa, and J.M. Pardo. (2002). Differential expression and function of Arabidopsis thaliana NHX Na+/H+ antiporters in the salt stress response. Plant J. 30: 529-539.
Zhang, W., W. Fan, J. Guo, and X. Wang. (2022). Osmotic stress activates RIPK3/MLKL-mediated necroptosis by increasing cytosolic pH through a plasma membrane Na/H exchanger. Sci Signal 15: eabn5881.
Zhang, X.Y., L.H. Tang, J.W. Nie, C.R. Zhang, X. Han, Q.Y. Li, L. Qin, M.H. Wang, X. Huang, F. Yu, M. Su, Y. Wang, R.M. Xu, Y. Guo, Q. Xie, and Y.H. Chen. (2023). Structure and activation mechanism of the rice Salt Overly Sensitive 1 (SOS1) Na/H antiporter. Nat Plants 9: 1924-1936.
Zörb, C., A. Noll, S. Karl, K. Leib, F. Yan, and S. Schubert. (2005). Molecular characterization of Na+/H+ antiporters (ZmNHX) of maize (Zea mays L.) and their expression under salt stress. J Plant Physiol. 162: 55-66.
Zou, Y.J., L.F. Yang, L. Wang, and S.S. Yang. (2008). Cloning and characterization of a Na+/H+ antiporter gene of the moderately halophilic bacterium Halobacillus aidingensis AD-6T. J Microbiol 46: 415-421.